Text mining of the figure suggests these Homo sapiens genes: PTK7, STAT3, LRP5, LRP6, CTNNB1, SMAD4, SMAD2, SMAD3, ECD

Caption: Overview of cancer stem cell-associated pathways and their potential inhibitors in triple-negative breast cancer (TNBC). Inhibitors are shown in red. From left to right: The mammalian JAK/STAT signaling pathway is made up of four proteins featuring the Janus kinase domain: JAK1-3 and TYK2, along with seven proteins belonging to the STAT family. JAKs are cytoplasmic proteins and are linked to transmembrane receptors. Binding of an extracellular ligand initiates the trans-phosphorylation of JAKs, which subsequently phosphorylate STAT monomers, which then migrate to the nucleus and regulate the transcription for target genes. Tinengotinib is a selective small-molecule kinase inhibitor, which inhibits JAK 1/2 and Aurora/STAT3 pathways. TTI-101 is small-molecule kinase inhibitor targeting STAT3. AZD9150 is a novel antisense nucleotide inhibitor of STAT3. In the Wnt canonical pathway, the degradation complex rapidly eliminates β-catenin in the absence of Wnt. When Wnt binds to its receptor Frizzled and the co-receptors LRP5/6, the destruction complex is disrupted, leading to the stabilization of β-catenin, which then translocates to the nucleus and activates the transcription of target genes. In order for Wnt to bind Frizzled, palmitoleoylation on a hairpin 2 motif by the O-acyltransferase Porcupine is necessary. LGK974 is a specific small-molecule inhibitor of Porcupine. PRI-724 is a novel modulator of Wnt signaling that prevents the interaction of CREB binding protein with β-catenin. Vantictumab is a mAb that binds to frizzled receptors and neutralizes canonical WNT signaling. Zilovertamab is a mAb against ROR1, a protein that stimulates the activity of the non-canonical Wnt signaling. Protein tyrosine kinase 7 is a Wnt pathway co-receptor and is a target of the antibody–drug conjugate cofetuzumab pelidotin. Foxy-5 is a peptide mimic of the WNT5A, designed to reconstitute lost WNT5A signaling, since WNT5A seems to reduce migration and invasion of cancer cells. Activation of the TGF-β pathway occurs when TGF-β interacts with its type II receptor, leading to the formation of a complex with the type I receptor. This complex subsequently recruits SMAD2 and SMAD3, which are phosphorylated and form a heteromeric complex with SMAD4. The resulting complex translocates into the nucleus of a tumor cell, where it activates the transcription of target genes. Fresolimumab, a human mAb that neutralizes all three isoforms of TGF-β. SRK-181 is a TGF-β1 mAb. NIS793 is a human anti-TGF-β1 IgG2 mAb. LY3022859 is an anti-TGFβRII IgG mAb. Galunisertib is a small molecule inhibitor of the TGF-β receptor I. Comprising four cell surface receptors and five transmembrane ligands, the Notch signaling pathway necessitates direct cellular contact for its activation. When a Notch ligand attaches to a receptor on a neighboring cell, it initiates the release of the receptor’s intracellular domain—NICD. This release is accomplished through a series of cleavages carried out by ADAM proteases and γ-secretase. Once released, NICD transmits into the nucleus, where it regulates transcription of target gene. MK-0752, RO4929097, PF-03084014, crenigacestata and AL101 are γ-secretase inhibitors. Rovalpituzumab tesirine is an antibody–drug conjugate targeting one of the transmembrane ligands DLL3. Demcizumab is an anti-DLL4 mAb. CB-103 is an agent that prevents the released Notch receptor NICDs from activating transcription of target genes. Abbreviations: Janus kinase/signal transducer and activator of transcription (JAK/STAT); low-density lipoprotein receptor-related proteins (LRP5/6); protein tyrosine kinase 7 (PTK7); transforming growth factor beta (TGF-β); suppressor of mother against decapentaplegic (SMAD); Notch receptor intracellular domain (NICD); Notch receptor extracellular domain (ECD); monoclonal antibodies (mAbs)
Paper: Divide and Conquer—Targeted Therapy for Triple-Negative Breast Cancer. Milica Nedeljković, et al. Int J Mol Sci. 2025 Feb;26(4). PMC11855393, F3
Pathway figure: Cancer stem cell-associated pathways and their potential inhibitors in triple-negative breast cancer (TNBC)
